Organism: Mycobacterium tuberculosis H37Rv
Source: Abasy Atlas

Targets (5):
- Rv0991c, hypothetical protein: weak evidence
- groS, chaperonin GroES: weak evidence
- eccD5, ESX-5 type VII secretion system protein EccD: weak evidence
- yrbE1A, membrane protein: weak evidence
- pks3, polyketide beta-ketoacyl synthase: weak evidence

Regulon: hrcA regulon
Regulator gene: heat-inducible transcription repressor HrcA
